FADS1: innate immunity interactions
Curated in InnateDB. Organism: Homo sapiens.

- FADS1 physically associates with DHCR7 (physical association). anti tag coimmunoprecipitation, epithelial cell, embryonic kidney cell line, PMID 17353931
- FADS1 physically associates with PAAF1 (physical association). anti tag coimmunoprecipitation, epithelial cell, embryonic kidney cell line, PMID 17353931